Organism: Mus musculus

Ligands in cell-cell communication lists:
- Ren1 (Renin-1): listed by Baccin 2020, Cain 2020, ConnectomeDB2025, LIANA mouse consensus, NicheNet v1, OmniPath ligrecextra, Skelly 2018; inferred from the human pair; stimulation; secreted ligand; curators' verdict: not expressed; PMID 12045255
- Wnt3a (Protein Wnt-3a): listed by Cain 2020, LIANA mouse consensus, OmniPath ligrecextra, Skelly 2018; PMID 32196115
- Agt (Angiotensinogen): listed by NicheNet v1; predicted

Receptor: Atp6ap2
Protein name: Renin receptor